A human gene variant entry

[Variations]
* mutations; OmimVar: 600154

[Networks]
* GPI-anchor biosynthesis (nt06018)

[Diseases]
* Inherited glycosylphosphatidylinositol deficiencies (H01489)

This variant is PIGH deficiency.
KEGG variant 5283v1, Homo sapiens
Type: Loss of function
Gene: PIGH  phosphatidylinositol glycan anchor biosynthesis class H

[References]
* Pagnamenta AT et al. A homozygous variant disrupting the PIGH start-codon is associated with developmental delay, epilepsy, and microcephaly. Hum Mutat 39:822-826 (2018) PMID:29573052
